PAG1: pathway-derived functional interactions
Reactome functional interaction network. Organism: Homo sapiens.

PAG1 acts on [activation] FYN.
PAG1 acts on [catalysis] HLA-DPA1, HLA-DPB1, HLA-DQA1, HLA-DQA2, HLA-DQB1, HLA-DQB2, HLA-DRB3, HLA-DRB4, HLA-DRB5, TRAC, TRAV19, TRAV29DV5, TRAV8-4, TRBC1, TRBV12-3, TRBV7-9.
PAG1 acts on and is acted on by [activation, catalysis] CD247, CD3D, CD3E, CD3G, CD4, HLA-DRA, HLA-DRB1, LCK.
PAG1 inhibits (-) [activation, inhibition] PTPRC.
PAG1 inhibits (-) [inhibition] CD79A, CD79B, LYN.
PAG1 is acted on by [activation, catalysis] PTPN11.
PAG1 is acted on by [activation] B2M, CD8A, CD8B, HLA-A, PDGFB, PDGFRB, TRAV3, TRB, ZAP70.
PAG1 is acted on by [catalysis] AREG, BTC, EGF, EGFR, EPGN, EREG, GAB1, GRB2, HBEGF, TGFA.
PAG1 is functionally linked, without direction, to [activation, inhibition, same complex, shared input] CSK.
PAG1 is inhibited by (-) [inhibition] PTPRJ.